Reaction: 3 Hydroxydodecanoyl acyl carrier protein (MNXM1091777) + NADP(+) (MNXM5) = 3 Oxododecanoyl acyl carrier protein (MNXM1091922) + NADPH (MNXM738702)
Not balanced or not checked.
Compounds:
- 3 Hydroxydodecanoyl acyl carrier protein (MNXM1091777; biggM:3hddacp)
- NADP(+) (MNXM5; chebi:58349), C21H25N7O17P3, charge -3, SMILES NC(=O)C1=CC=C[N+]([C@@H]2O[C@H](COP(=O)([O-])OP(=O)([O-])OC[C@H]3O[C@@H](N4C=NC5=C4N=CN=C5N)[C@H](OP(=O)([O-])[O-])[C@@H]3O)[C@@H](O)[C@H]2O)=C1
- 3 Oxododecanoyl acyl carrier protein (MNXM1091922; biggM:3oxddacp)
- NADPH (MNXM738702; chebi:57783), C21H26N7O17P3, charge -4, SMILES NC(=O)C1=CN([C@@H]2O[C@H](COP(=O)([O-])OP(=O)([O-])OC[C@H]3O[C@@H](N4C=NC5=C4N=CN=C5N)[C@H](OP(=O)([O-])[O-])[C@@H]3O)[C@@H](O)[C@H]2O)C=CC1

The same reaction in each source database:
- BiGG: Nicotinamide adenine dinucleotide phosphate + 3 Hydroxydodecanoyl acyl carrier protein = H+ + Nicotinamide adenine dinucleotide phosphate - reduced + 3 Oxododecanoyl acyl carrier protein

Names: 3R 3 Hydroxydodecanoyl acyl carrier proteinNADP oxidoreductase

Source identifiers: BiGG HDDR5
MetaNetX MNXR158112
